ModelSEED biochemistry: compounds

syringomycin E (cpd34169): formula C53H87ClN14O17, charge 2, mass 1227.807; SMILES CC/C=C1\NC(=O)[C@H](Cc2ccccc2)NC(=O)[C@H](CCCNC(N)=[NH2+])NC(=O)[C@H](CC[NH3+])NC(=O)[C@H](CC[NH3+])NC(=O)[C@H](CO)NC(=O)[C@@H](NC(=O)CC(O)CCCCCCCC)COC(=O)[C@H]([C@H](O)CCl)NC(=O)[C@@H](C(O)C(=O)[O-])NC1=O; InChIKey YMFYPHGOLKNWQN-WMJMADPPSA-P; MetaCyc CPD-14764
1,2-epoxy-1,2-dihydronaphthalene (cpd34170): formula C10H8O, charge 0, mass 144.173; SMILES C1=CC2OC2c2ccccc21; InChIKey XQIJIALOJPIKGX-UHFFFAOYSA-N; synonyms naphthalene 1,2-epoxide; naphthalene 1,2-oxide; MetaCyc CPD-20311
C60 dolichol (cpd34171): formula C60H100O, charge 0, mass 837.449; SMILES CC(C)=CCC/C(C)=C/CC/C(C)=C/CC/C(C)=C\CC/C(C)=C\CC/C(C)=C\CC/C(C)=C\CC/C(C)=C\CC/C(C)=C\CC/C(C)=C\CC/C(C)=C\CCC(C)CCO; InChIKey RNLNNUIEJWPQEC-WJMBIAOQSA-N; synonyms dolichol-12; MetaCyc CPD-17844
(-)-nipecotate (cpd34172): formula C6H11NO2, charge 0, mass 129.158; SMILES O=C([O-])[C@@H]1CCC[NH2+]C1; InChIKey XJLSEXAGTJCILF-RXMQYKEDSA-N; synonyms (-)-nipecotic acid; (-)-piperidine-3-carboxylic acid; (3R)-(-)-piperidine-3-carboxylic acid; (3R)-hexahydronicotinic acid; (3R)-hexahydronicotinic acid zwitterion; (3R)-nipecotic acid zwitterion; (3R)-piperidine-3-carboxylate; (3R)-piperidine-3-carboxylic acid zwitterion; MetaCyc CPD-20799; ChEBI 60120; reaction: H2O + (R)-piperidine-3-carboxamide <=> NH3 + (-)-nipecotate (rxn44615)
cyclo(L-leucyl-L-prolyl) (cpd34173): formula C11H18N2O2, charge 0, mass 210.275; SMILES CC(C)C[C@@H]1NC(=O)[C@@H]2CCCN2C1=O; InChIKey SZJNCZMRZAUNQT-IUCAKERBSA-N; synonyms cyclo(Leu-Pro); MetaCyc CPD-20369
beta-rhodomycinone (cpd34174): formula C20H18O8, charge 0, mass 386.357; SMILES CC[C@@]1(O)C[C@H](O)C2=C(C(=O)c3c(c(O)c4c(O)cccc4c3O)C2=O)C1O; InChIKey PEVUXAWJPQVGFV-DXYQDPOISA-N; MetaCyc CPD-15789; reaction: O2 + H+ + Donor-H2 + 15-demethoxy-epsilon-rhodomycinone <=> H2O + CO2 + Acceptor + beta-rhodomycinone (rxn42528)
(5Z,8Z,14Z)-(10R,11S,12S)-10-hydroxy-11,12-epoxyicosa-5,8,14-trienoate (cpd34175): formula C20H31O4, charge -1, mass 335.462; SMILES CCCCC/C=C\C[C@@H]1O[C@H]1[C@H](O)/C=C\C/C=C\CCCC(=O)[O-]; InChIKey DWNBPRRXEVJMPO-OANGEUSWSA-M; synonyms (10R)-hydroxy-(11S,12S)-epoxy-(5Z,8Z,14Z)-eicosatrienoate; (10R)-hydroxy-(11S,12S)-epoxyeicosa-(5Z,8Z,14Z)-trienoate; (5Z,8Z,10R)-10-hydroxy-10-{(2S,3S)-3-[(2Z)-oct-2-en-1-yl]oxiran-2-yl}deca-5,8-dienoate; MetaCyc CPD-15857; ChEBI 75234; reaction: 12(S)-HPETE => (5Z,8Z,14Z)-(10R,11S,12S)-10-hydroxy-11,12-epoxyicosa-5,8,14-trienoate (rxn47482)
EDTA disodium salt (cpd34181): MetaCyc CPD-19640
S-butanoyl-L-cysteine S-oxide (cpd34183): formula C7H15NO3S, charge 0, mass 193.26; SMILES CCCCS(=O)C[C@H]([NH3+])C(=O)[O-]; InChIKey CBFHOPPJBYHALQ-RLWMBFFFSA-N; synonyms butiin; MetaCyc CPD-17440
9-cis-zeta-carotene (cpd34184): formula C40H60, charge 0, mass 540.914; SMILES CC(C)=CCC/C(C)=C/CC/C(C)=C\C=C\C(C)=C\C=C\C=C(C)\C=C\C=C(/C)CC/C=C(\C)CCC=C(C)C; InChIKey BIWLELKAFXRPDE-OKPVNCCOSA-N; MetaCyc CPD-21284
thioridazine (cpd34185): formula C21H27N2S2, charge 1, mass 370.57; SMILES CSc1ccc2c(c1)N(CCC1CCCC[NH+]1C)c1ccccc1S2; InChIKey KLBQZWRITKRQQV-UHFFFAOYSA-O; MetaCyc CPD-20531
neoxaline (cpd34186): formula C23H25N5O4, charge 0, mass 435.482; SMILES C=CC(C)(C)C12CC(O)C(=O)N3/C(=C/c4c[nH]cn4)C(=O)NC31N(OC)c1ccccc12; InChIKey HHLNXXASUKFCCX-LICLKQGHSA-N; MetaCyc CPD-17394; reaction: O2 + Reduced flavin + roquefortine F <=> H2O + H+ + Flavin + neoxaline (rxn43178)
7,3',4',5'-tetrahydroxyflavanone (cpd34187): formula C15H12O6, charge 0, mass 288.256; SMILES O=C1C[C@@H](c2cc(O)c(O)c(O)c2)Oc2cc(O)ccc21; InChIKey RZPNYDYGMFMXLQ-ZDUSSCGKSA-N; synonyms (2S)-7,3',4',5'-tetrahydroxyflavanone; MetaCyc CPD-19295
delphinidin 3-sambubioside 5-glucoside (cpd34188): formula C32H38O21, charge 0, mass 758.64; SMILES [O-]c1cc(O[C@@H]2O[C@H](CO)[C@@H](O)[C@H](O)[C@H]2O)c2cc(O[C@@H]3O[C@H](CO)[C@@H](O)[C@H](O)[C@H]3O[C@@H]3OC[C@@H](O)[C@H](O)[C@H]3O)c(-c3cc(O)c(O)c(O)c3)[o+]c2c1; InChIKey SVKUZBZQDMYGEP-AHKATGCTSA-N; synonyms delphinidin 5-O-beta-D-glucoside 3-O-beta-D-sambubioside; MetaCyc CPD-18095
pseudo-UTP (cpd34189): formula C9H11N2O15P3, charge -4; SMILES O=c1[nH]cc([C@@H]2O[C@H](COP(=O)([O-])OP(=O)([O-])OP(=O)([O-])[O-])[C@@H](O)[C@H]2O)c(=O)[nH]1; InChIKey VEWJOCYCKIZKKV-GBNDHIKLSA-J; synonyms pseudouridine 5'-triphosphate; pseudouridine-5'-triphosphate(4-); psi; psi-UTP; MetaCyc CPD0-2551; ChEBI 142798; reaction: H2O + pseudo-UTP => PPi + H+ + Pseudouridine 5'-phosphate (rxn54540)
lipid A (F. tularensis) (cpd34191): formula C82H155N2O19P, charge -2, mass 1504.102; SMILES CCCCCCCCCCCCCCCC(=O)O[C@H](CCCCCCCCCCCCCCC)CC(=O)N[C@H]1[C@H](OC[C@H]2O[C@H](OP(=O)([O-])[O-])[C@H](NC(=O)C[C@H](O)CCCCCCCCCCCCCCC)[C@@H](OC(=O)C[C@H](O)CCCCCCCCCCCCCCC)[C@@H]2O)O[C@H](CO)[C@@H](O)[C@@H]1O; InChIKey RVQRVNIMZWZPMY-SQFYQTHXSA-L; MetaCyc CPD-21367
cycloaraneosene (cpd34193): formula C20H32, charge 0, mass 272.473; SMILES C=C1CCC2=C(C(C)C)CC[C@@]2(C)C[C@@H]2[C@H](C)CC[C@@H]12; InChIKey RROMSRXZXPWQPJ-QEEHTWDDSA-N; synonyms (1R,3aR,9aS,10aR)-7-isopropyl-1,9a-dimethyl-4-methylene-1,2,3,3a,4,5,6,8,9,9a,10,10a-dodecahydrodicyclopenta[a,d]cyclooctene; MetaCyc CPD-20446; ChEBI 138247; reaction: Geranylgeranyl diphosphate => PPi + cycloaraneosene (rxn43221)
L-cluster (cpd34195): formula CH6Fe8S9, charge 0, mass 747.327; SMILES S1[Fe]23S4[Fe]5S2[Fe]26S[Fe]78S9[Fe]%10S%11[Fe]19[C]3271[Fe]4(S[Fe]%111S8%10)S56; InChIKey VADVXMSZWNPTKY-UHFFFAOYSA-N; synonyms NifB-co; MetaCyc CPD-18407
GLYCO-CT-N-SULFATE (cpd34197): synonyms NS; MetaCyc GLYCO-CT-N-SULFATE
glyceollin V (cpd34200): formula C20H16O5, charge 0, mass 336.343; SMILES C=C(C)c1cc2cc3c(cc2o1)OC[C@@]1(O)c2ccc(O)cc2O[C@@H]31; InChIKey KHFZEHXVYWEIHZ-VQTJNVASSA-N; MetaCyc CPD-20042
7-biopterin (cpd34201): formula C9H11N5O3, charge 0, mass 237.218; SMILES C[C@H](O)[C@H](O)c1cnc2c(=O)[nH]c(N)nc2n1; InChIKey LNXRKRFGNHXANN-DZSWIPIPSA-N; synonyms 2-amino-7-(1,2-dihydroxypropyl)pteridin-4(1H)-one; 7-isobiopterin; L-biopterin; primapterin; MetaCyc CPD-15314
(3S,4Z,6E,8R,9S)-3,9-dihydroxy-4,8-dimethyldeca-4,6-dienoate (cpd34202): formula C12H19O4, charge -1, mass 227.28; SMILES C/C(=C/C=C/[C@@H](C)[C@H](C)O)[C@@H](O)CC(=O)[O-]; InChIKey PHOAMEKMPAELJD-NEPIEDEQSA-M; MetaCyc CPD-21454
phosphatidylglycerol (1-myristoyl, 2-palmitoleoyl) (cpd34205): formula C36H68O10P, charge -1, mass 691.901; SMILES CCCCCC/C=C\CCCCCCCC(=O)O[C@H](COC(=O)CCCCCCCCCCCCC)COP(=O)([O-])OC[C@@H](O)CO; InChIKey XCTIWOKWRYGEOE-RMXHKZMYSA-M; MetaCyc CPD-18392
2'-stearoyl-trehalose-2 sulfate (cpd34207): formula C30H55O15S, charge -1, mass 687.815; SMILES CCCCCCCCCCCCCCCCCC(=O)O[C@H]1[C@@H](O[C@H]2O[C@H](CO)[C@@H](O)[C@H](O)[C@H]2OS(=O)(=O)[O-])O[C@H](CO)[C@@H](O)[C@@H]1O; InChIKey FJSYDIDIVMGPGY-VEFFTAHGSA-M; synonyms 2-O-sulfo-2'-O-octadecanoyl-alpha,alpha-trehalose; 2-O-sulfo-2'-stearoyl-alpha,alpha-trehalose; MetaCyc CPD-18713; ChEBI 142478; reaction: strcoa + 2-O-sulfo-alpha,alpha-trehalose <=> CoA + 2'-stearoyl-trehalose-2 sulfate (rxn48293)
Ile-Ser (cpd34208): formula C9H18N2O4, charge 0, mass 218.252; SMILES CC[C@H](C)[C@H]([NH3+])C(=O)N[C@@H](CO)C(=O)[O-]; InChIKey TWVKGYNQQAUNRN-ACZMJKKPSA-N; synonyms L-isoleucyl-L-serine; MetaCyc CPD-20378
E-2R,3R-epoxybutane (cpd34211): formula C4H8O, charge 0, mass 72.107; SMILES C[C@H]1O[C@@H]1C; InChIKey PQXKWPLDPFFDJP-QWWZWVQMSA-N; synonyms trans-2R,3R-epoxybutane; MetaCyc CPD-19064; reaction: NADH + O2 + H+ + E-but-2-ene => H2O + NAD + E-2R,3R-epoxybutane (rxn42852)
aspoquinolone B (cpd34212): formula C27H31NO6, charge 0, mass 465.545; SMILES COc1ccc([C@@]2(O)c3c(ccc(/C=C/[C@@]4(C)OC(C)(C)[C@H]5C[C@H]54)c3O)NC(=O)[C@@H]2OC)cc1; InChIKey AISVMTZASACEBH-YCFXYUOFSA-N; MetaCyc CPD-18304; reaction: (2E,4E)-1-(3,3-dimethyloxiran-2-yl)-3-methylhex-2,4-dien-6-yl-quinolinone B => aspoquinolone B (rxn57013)
1,1'-bis-valienamine (cpd34213): formula C14H23NO8, charge 0, mass 333.338; SMILES OCC1=C[C@H](N[C@H]2C=C(CO)[C@@H](O)[C@H](O)[C@H]2O)[C@H](O)[C@@H](O)[C@@H]1O; InChIKey HTMBAJBCOAIPGE-LNCWTVSLSA-N; MetaCyc CPD-18791; reaction: UDP-glucose + 1,1'-bis-valienamine <=> UDP + H+ + validienamycin (rxn43326)
tunicamycin A0 (cpd34214): formula C36H58N4O16, charge 0, mass 802.871; SMILES CC(=O)N[C@H]1[C@@H](O[C@@H]2O[C@H](CC(O)[C@H]3O[C@@H](n4ccc(=O)[nH]c4=O)[C@H](O)[C@@H]3O)[C@H](O)[C@H](O)[C@H]2NC(=O)/C=C/CCCCCCCC(C)C)O[C@H](CO)[C@@H](O)[C@@H]1O; InChIKey FIIRBPHYBLFBSD-FKVGUFNBSA-N; MetaCyc CPD-19369
(22R)-2beta,3beta,14,22-tetrahydroxy-5beta-cholest-7-en-6-one (cpd34216): formula C27H44O5, charge 0, mass 448.642; SMILES CC(C)CC[C@@H](O)[C@@H](C)[C@H]1CC[C@@]2(O)C3=CC(=O)[C@@H]4C[C@@H](O)[C@@H](O)C[C@]4(C)[C@H]3CC[C@]12C; InChIKey HHQGPNBMKUXKRM-JUJQDXCZSA-N; synonyms 25-deoxyecdysone; MetaCyc CPD-15705
(1E,5E,9E)-1,5,9-trimethyl-12-(propan-2-ylidene)cyclotetradeca-1,5,9-triene (cpd34218): formula C20H32, charge 0, mass 272.473; SMILES CC(C)=C1C/C=C(\C)CC/C=C(/C)CC/C=C(/C)CC1; InChIKey SHVZFTWRFOQOFU-ZEXQNBDISA-N; synonyms cembrene C; MetaCyc CPD-16928; reaction: Geranylgeranyl diphosphate => PPi + (1E,5E,9E)-1,5,9-trimethyl-12-(propan-2-ylidene)cyclotetradeca-1,5,9-triene (rxn45676)
A19009 (cpd34219): formula C10H16N4O5, charge 0, mass 272.26; SMILES C[C@H]([NH3+])C(=O)N[C@@H](CNC(=O)/C=C/C(N)=O)C(=O)[O-]; InChIKey GDQNPKRTTCRUSH-KXQHVCLCSA-N; MetaCyc CPD-18311
tunicamycin C2 (cpd34220): formula C39H64N4O16, charge 0, mass 844.952; SMILES CCCCCCCCCCCCC/C=C/C(=O)N[C@H]1[C@H](O[C@H]2O[C@H](CO)[C@@H](O)[C@H](O)[C@H]2NC(C)=O)O[C@H](CC(O)[C@H]2O[C@@H](n3ccc(=O)[nH]c3=O)[C@H](O)[C@@H]2O)[C@H](O)[C@@H]1O; InChIKey NKDRZEIENXWUCE-QDEMTYCESA-N; MetaCyc CPD-19374
L-arabinose, 2-(dihydrogen phosphate), 4'-ester with beta-D-fructo-furanosyl-alpha-D-glucopyranoside (cpd34221): formula C17H30O18P, charge -1, mass 553.387; SMILES O=CC(OP(=O)([O-])O[C@@H]1[C@@H](CO)OC(CO)(O[C@H]2O[C@H](CO)[C@@H](O)[C@H](O)[C@H]2O)[C@H]1O)[C@@H](O)[C@@H](O)CO; InChIKey MQDWDXNPTQNPOZ-OKVQICFGSA-M; synonyms [(2R,3S,4S)-3,4,5-trihydroxy-1-oxopentan-2-yl] hydrogen phosphate; [(2R,3S,4S,5S)-4-hydroxy-2,5-bis(hydroxymethyl)-5-[(2R,3R,4S,5S,6R)-3,4,5-trihydroxy-6-(hydroxymethyl)oxan-2-yl]oxyoxolan-3-yl]; agrocinopine A; MetaCyc CPD-15774
beta-D-idopyranuronate (cpd34222): formula C6H9O7, charge -1, mass 193.133; SMILES O=C([O-])[C@H]1O[C@@H](O)[C@@H](O)[C@H](O)[C@H]1O; InChIKey AEMOLEFTQBMNLQ-LVBGKUAWSA-M; synonyms beta-D-idopyranuronic acid; MetaCyc CPD-21252
BU-2313B (cpd34223): formula C26H32NO9, charge -1, mass 503.548; SMILES COC(=O)C1[C@@H](C)O[C@@]2(C)CC(=O)C3OC12O[C@H]([C@H](C)/C=C(C)/C=C/C([O-])=C1\C(=O)CNC1=O)[C@H]3C; InChIKey DTURANKMSHIDDI-XPBFBSQVSA-M; synonyms nocamycin I; MetaCyc CPD-18224; reaction: S-Adenosyl-L-methionine + nocamycin E <=> S-Adenosyl-homocysteine + BU-2313B (rxn42037)
(8xi,9xi,10zeta,13xi,17xi,20xi)-24-Methyl-9,19-cyclolanost-24-en-3-yl acetate (cpd34224): formula C33H54O2, charge 0, mass 482.788; SMILES CC(=O)OC1CCC23CC24CCC2(C)C(C(C)CCC(C)=C(C)C)CC[C@@]2(C)C4CC[C@H]3C1(C)C; InChIKey QADDYABFNQGSOG-GOHNYNMRSA-N; synonyms 24-methylcycloartenol; MetaCyc CPD-16857
N,N'-diacetyl-thiochitobiose (cpd34225): formula C16H28N2O10S, charge 0, mass 440.465; SMILES CC(=O)N[C@@H]1[C@@H](O)[C@H](O)[C@@H](CO)O[C@H]1S[C@H]1[C@H](O)[C@@H](NC(C)=O)C(O)O[C@@H]1CO; InChIKey UTXNAMCOIJXPRD-CBTAGEKQSA-N; synonyms TCB; MetaCyc CPD-19381
Ins-1-P-6-Man-beta(1-2)-Ins-1-P-Cer(d18:0/24:0) (cpd34226): formula C60H115NO24P2, charge -2, mass 1296.508; SMILES CCCCCCCCCCCCCCCCCCCCCCCC(=O)N[C@@H](COP(=O)([O-])O[C@@H]1[C@H](O)[C@H](O)[C@@H](O)[C@H](O)[C@H]1O[C@@H]1O[C@H](COP(=O)([O-])O[C@@H]2[C@H](O)[C@H](O)[C@@H](O)[C@H](O)[C@H]2O)[C@@H](O)[C@H](O)[C@@H]1O)[C@H](O)CCCCCCCCCCCCCCC; InChIKey JDYOTZJYALHJPI-VREYUTKGSA-L; synonyms inositol phosphomannosylinositol phosphoceramide A (18:0/24:0); inositol phosphomannosylinositol phosphoceramide A (C24); MetaCyc CPD-16363